MNXR205007: reaction in the MetaNetX namespace

Reaction: 3-hydroxyhexadecenoylcoa (MNXM1560268) [side 1] = 3-hydroxyhexadecenoylcoa (MNXM1560268) [side 2]
Mass and charge balanced. Transport between compartments.

The same reaction in each source database:
- VMH HDECEACBP: 3-hydroxyhexadecenoylcoa [mitochondrion] => 3-hydroxyhexadecenoylcoa [cytosol]
